MNXR149912: 3-hydroxyindolin-2-one,[reduced NADPH---hemoprotein reductase]:oxygen oxidoreductase (2-hydroxy-2H-1,4-benzoxazin-3(4H)-one-forming)

Reaction: 3-hydroxyindolin-2-one + [Reduced NADPH---hemoprotein reductase] + O2 = 2-hydroxy-2H-1,4-benzoxazin-3(4H)-one + [Oxidized NADPH---hemoprotein reductase] + H2O
Not balanced or not checked.
EC numbers: 1.14.14.109 (3-hydroxyindolin-2-one monooxygenase)

The same reaction in each source database:
- KEGG R07422 (3-hydroxyindolin-2-one,[reduced NADPH---hemoprotein reductase]:oxygen oxidoreductase (2-hydroxy-2H-1,4-benzoxazin-3(4H)-one-forming)): 3-Hydroxyindolin-2-one + [Reduced NADPH---hemoprotein reductase] + Oxygen <=> HBOA + [Oxidized NADPH---hemoprotein reductase] + H2O
